Organism: Homo sapiens
EC: 3.4.24.23
Location: Secreted; extracellular space; extracellular matrix (Probable)
General function: Involved in metalloendopeptidase activity
Specific function: Degrades casein, gelatins of types I, III, IV, and V, and fibronectin. Activates procollagenase
Domains: Peptidase_M10 (PF00413), PG_binding_1 (PF01471)

Associated metabolites
Calcium; Marimastat (PMID 10852638, 10669951)

Gene Ontology
Component: extracellular matrix; extracellular region part
Function: metallopeptidase activity; endopeptidase activity; metalloendopeptidase activity; cation binding; transition metal ion binding; zinc ion binding; peptidase activity, acting on l-amino acid peptides; hydrolase activity; peptidase activity; catalytic activity; binding; metal ion binding; ion binding
Process: metabolic process; macromolecule metabolic process; proteolysis; protein metabolic process

References
PMID 15489334, PMID 2844164, PMID 1497627, PMID 8294454, PMID 2253219, PMID 2550050, PMID 7756291

Protein: Matrilysin (gene MMP7, UniProt P09237, HMDBP02928, locus 11q21-q22); also called MMP-7, Matrin, Matrix metalloproteinase-7, Pump-1 protease, Uterine metalloproteinase